# LldR regulon

Organism: Klebsiella pneumoniae subsp. pneumoniae MGH 78578
Source: RegPrecise 3
Regulator type: Transcription factor
Regulation mode: repressor (activator)
Size: 3 genes in 1 operons
Method: comparative genomics reconstruction; positions are relative to the first gene's start codon

Regulated operons:
Operon lldP-lldR-lldD
  Sites: GATTGGTCCAACCAATA at -214 (score 5.1); AATTGGCCGGGCCAATT at -88 (score 6.2)
  lldP (KPN_03947): L-lactate permease
  lldR (KPN_03948): Lactate-responsive regulator LldR, GntR family
  lldD (KPN_03949): L-lactate dehydrogenase

Biological process: Lactate utilization
Effector: L-lactate
Regulator family: GntR/Others
Regulator locus tag: KPN_03948
Regulog: LldR - Enterobacteriales
